Organism: Pseudomonas aeruginosa PAO1
Location: Cytoplasmic Membrane
General function: biofilm formation, single-species biofilm formation, extracellular polysaccharide biosynthetic process

Protein: PslA PslA (pslA, PA2231)